SLC6A19
Organism: Homo sapiens

Complexes listed under this subunit:
- B(0)AT1-Collectrin heteromeric amino acid transporter complex: SLC6A19, CLTRN [ComplexPortal; PMID 36830670, 14755292, 34880232, 26240152]